Rubidium cation
KEGG compound C17061
Also called: Rb+; Rubidium(1+); Rubidium ion

[Properties]
Formula: Rb
Exact mass: 84.9118
Mol weight: 85.47

[Cross-references]
CAS: 22537-38-8
PubChem: 96023539
ChEBI: 49847
PDB-CCD: RB[PDBj]
NIKKAJI: J1.406.804J J300.922J
